Curated chemical-gene interactions, Comparative Toxicogenomics Database
Organism: Acyrthosiphon pisum

Effects on cell and tissue processes:
- [LMA 10203 analog results in increased response to insecticide] which results in increased susceptibility to the compound, in Body Regions (PMID 32711767)

Compound: decamethrin (MeSH C017180)
